Pathway: AMP biosynthesis via salvage pathway
Organism: Streptococcus pyogenes serotype M4 (strain MGAS10750)

Class: Purine metabolism

Sub-pathway: AMP from ADP
Step 1 of 1: Adenylate kinase, gene adk (MGAS10750_Spy0069), UniProt Q1J8Z2, EC 2.7.4.3
  AMP + ATP = 2 ADP [RHEA:12973]
  Location: Cytoplasm
  Evidence for the pathway: by sequence model

Sub-pathway: AMP from adenine
Step 1 of 1: Adenine phosphoribosyltransferase, gene apt (MGAS10750_Spy0822), UniProt Q1J702, EC 2.4.2.7
  AMP + diphosphate = 5-phospho-alpha-D-ribose 1-diphosphate + adenine [RHEA:16609]
  Location: Cytoplasm
  Function: Catalyzes a salvage reaction resulting in the formation of AMP, that is energically less costly than de novo synthesis.
  Evidence for the pathway: by sequence model
